pppGp(2'-5')A (cpd40990) in ModelSEED biochemistry

formula C20H23N10O20P4, charge -5; SMILES Nc1nc2c(ncn2[C@@H]2O[C@H](COP(=O)([O-])OP(=O)([O-])OP(=O)([O-])[O-])[C@@H](O)[C@H]2OP(=O)([O-])OC[C@H]2O[C@@H](n3cnc4c(N)ncnc43)[C@H](O)[C@@H]2O)c(=O)[nH]1; InChIKey AAOPLQLDGHSOGE-INFSMZHSSA-I

ChEBI 78318

Formed in:
- ATP + GTP => PPi + pppGp(2'-5')A (rxn49568)
Consumed in:
- pppGp(2'-5')A <=> PPi + Cyclic GMP-AMP (rxn49580)